A KEGG ortholog group

[Pathways]
- Nonribosomal peptide structures (ko01054)

The ortholog described above: lichenysin synthetase C
KEGG ortholog K16121
Symbol: licC

[References]
- Konz D et al. Molecular and biochemical characterization of the protein template controlling biosynthesis of the lipopeptide lichenysin. J Bacteriol 181:133-40 (1999) PMID:9864322
